An enzyme

Reaction
- uridine + H2O = D-ribose + uracil

Reactions in KEGG
- Nicotinamide-beta-riboside + H2O <=> Nicotinamide + D-Ribose (R01273)
- Nicotinate D-ribonucleoside + H2O <=> Nicotinate + D-Ribose (R10046)
- Uridine + H2O <=> Uracil + D-Ribose (R01080)

Substrates
- uridine; H2O

Products
- D-ribose; uracil

Pathways
- Pyrimidine metabolism (map00240)
- Nicotinate and nicotinamide metabolism (map00760)
- Metabolic pathways (map01100)

Name of this enzyme: uridine nucleosidase
EC 3.2.2.3
Class: Hydrolases > Glycosylases > Hydrolysing N-glycosyl compounds
Systematic name: uridine ribohydrolase
Also called: uridine hydrolase

Orthologs
- uridine nucleosidase (URH1, K01240): budding yeast URH1; Arabidopsis URH2, URH1
- inosine/uridine nucleosidase (inuH, K25589)

History
- EC 3.2.2.3 created 1961

References
- Carter CE. Partial purification of a non-phosphorylytic uridine nucleosidase from yeast. J Am Chem Soc 73:1508-1510 (1951)
